Candidate Homo sapiens genes, from OCR of the figure and alias matching: ATM, ATR, MDM2, BAX, HTRA2, FAS, RRM2B

Caption: Tumour suppressor p53 regulation and signalling. Activation of the transcription factor p53 is predominantly mediated by stabilization, mostly due to phosphorylation by upstream kinases such as ATM/ATR or Chk1/2. As a tetramer the stabilized p53 binds to DNA consensus sequences and induces transcription of huge number of different target genes involved apoptosis, senescence or DNA repair. One of the target genes is the ubiquitin E3 ligase MDM2 that regulates the proteolytic degradation of p53 in a negative feedback loop. This negative regulation is facilitated by MDMX and attenuated by p14Arf that interferes with MDM2-mediated down-regulation of p53.
Paper: Translational approaches targeting the p53 pathway for anti-cancer therapy. Frank Essmann, et al. Br J Pharmacol. 2012 Jan;165(2):328-344. PMC3268188, F2
Pathway figure: Tumour suppressor p53 regulation and signalling
